Pathway figure: A proposed working model of the FER-mediated C/N response
Paper: FERONIA phosphorylates E3 ubiquitin ligase ATL6 to modulate the stability of 14-3-3 proteins in response to the carbon/nitrogen ratio. Guoyun Xu, et al. J Exp Bot. 2019 Nov 1;70(21):6375-6388. PMC6859809, F7
Text mining of the figure suggests these Homo sapiens genes: FER

Caption: A proposed working model of the FER-mediated C/N response. 14-3-3 proteins are accumulated in excess when plants experience a high C/N ratio, which leads to growth arrest. For the ATL6-mediated C/N response, receptor-like protein kinase FER interacts with and phosphorylates ATL6, which provides binding sites for 14-3-3 protein, and eventually targets it for degradation by the UPS. In addition to FER, ATL6 may be phosphorylated by other protein kinases in the C/N response. Moreover, we propose that RALF1 peptide may also be involved in the C/N response via the FER–ATL6-mediated signal pathway. Dashed lines with arrowheads represent possible suggested connections for which there is no direct experimental evidence yet. (This figure is available in color at JXB online.)
